FGFR1 mutant receptor activation

Organism: Homo sapiens
Source: Reactome R-HSA-1839124

Part of: Signaling by FGFR1 in disease
Sub-pathways:
- Signaling by cytosolic FGFR1 fusion mutants
- Signaling by FGFR1 amplification mutants
- Signaling by plasma membrane FGFR1 fusions
- Signaling by activated point mutants of FGFR1

The FGFR1 gene has been shown to be subject to activating mutations, chromosomal rearrangements and gene amplification leading to a variety of proliferative and developmental disorders depending on whether these events occur in the germline or arise somatically (reviewed in Webster and Donoghue, 1997; Burke, 1998; Cunningham, 2007; Wesche, 2011; Greulich and Pollock, 2011). Many of the resulting mutant FGFR1 proteins can dimerize and promote signaling in a ligand-independent fashion, although signal transduction may still be amplified in the presence of ligand (reviewed in Turner and Gross, 2010; Greulich and Pollock, 2011; Wesche et al, 2011).
PMID: 21711248, 9538690, 20094046, 17552943, 21367659, 9154000

Genes (sub-pathways included) (31): BAG4, BCR, CEP43, CNTRL, CPSF6, CUX1, ERLIN2, FGF1, FGF17, FGF2, FGF20, FGF23, FGF4, FGF5, FGF6, FGF8, FGF9, FGFR1, FGFR1OP2, GAB2, GRB2, LRRFIP1, MYO18A, PIK3CA, PIK3R1, STAT1, STAT3, STAT5A, STAT5B, TRIM24, ZMYM2